Metastatic melanomas
Organism: Homo sapiens
Source: UniProt tissue, tissue

Members (4):
1. BAGE, PHLDA1, PTK6, SHC4